MNXR169013: reaction in the MetaNetX namespace

Reaction: reduced [NADPH--hemoprotein reductase] + 17beta-estradiol + O2 = oxidized [NADPH--hemoprotein reductase] + 2-hydroxy-17beta-estradiol + H2O
Not balanced or not checked.

The same reaction in each source database:
- Rhea 47212: 17beta-estradiol + reduced [NADPH--hemoprotein reductase] + O2 = 2-hydroxy-17beta-estradiol + oxidized [NADPH--hemoprotein reductase] + H2O + H(+)
